# Nps
Organism: Mus musculus
Protein name: Neuropeptide S

Receptors in cell-cell communication lists:
1. Npsr1 (Neuropeptide S receptor): listed by Baccin 2020, Cain 2020, CellChatDB v2, CellTalkDB, ConnectomeDB2025, LIANA mouse consensus, NicheNet v1, OmniPath ligrecextra, Skelly 2018; NPS signalling; secreted signaling; inferred from the human pair; stimulation; secreted ligand; curators' verdict: not expressed; PMID 19732772, 15312648
2. Pth1r (Parathyroid hormone/parathyroid hormone-related peptide receptor): listed by LIANA mouse consensus, NicheNet v1, OmniPath ligrecextra; predicted; PMID 32196115
3. Ramp2 (Receptor activity-modifying protein 2): listed by LIANA mouse consensus, NicheNet v1, OmniPath ligrecextra; predicted; PMID 32196115
4. Tshr (Thyrotropin receptor): listed by LIANA mouse consensus, NicheNet v1, OmniPath ligrecextra; predicted; PMID 32196115
5. Vipr1 (Vasoactive intestinal polypeptide receptor 1): listed by LIANA mouse consensus, NicheNet v1, OmniPath ligrecextra; predicted; PMID 32196115
6. Adcyap1r1 (Pituitary adenylate cyclase-activating polypeptide type I receptor): listed by LIANA mouse consensus, NicheNet v1; predicted
7. Adrb2 (Beta-2 adrenergic receptor): listed by LIANA mouse consensus, OmniPath ligrecextra; PMID 32196115
8. Adrb3 (Beta-3 adrenergic receptor): listed by LIANA mouse consensus, OmniPath ligrecextra; PMID 32196115
9. Gpr20 (G protein-coupled receptor 20): listed by LIANA mouse consensus, OmniPath ligrecextra; PMID 32196115
10. Ramp3 (Receptor activity-modifying protein 3): listed by LIANA mouse consensus, OmniPath ligrecextra; PMID 32196115
11. A0A0R4J100: listed by OmniPath ligrecextra; PMID 32196115
12. Agtr1a (Type-1 angiotensin II receptor A): listed by NicheNet v1; predicted
13. Avpr1a (Vasopressin V1a receptor): listed by NicheNet v1; predicted
14. Avpr1b (Vasopressin V1b receptor): listed by NicheNet v1; predicted
15. Avpr2 (Vasopressin V2 receptor): listed by NicheNet v1; predicted
16. Bdkrb1 (B1 bradykinin receptor): listed by NicheNet v1; predicted
17. Bdkrb2 (B2 bradykinin receptor): listed by NicheNet v1; predicted
18. Calcr (Calcitonin receptor): listed by NicheNet v1; predicted
19. Calcrl (Calcitonin gene-related peptide type 1 receptor): listed by NicheNet v1; predicted
20. Cckar (Cholecystokinin receptor type A): listed by NicheNet v1; predicted
21. Cckbr (Gastrin/cholecystokinin type B receptor): listed by NicheNet v1; predicted
22. Crhr1 (Corticotropin-releasing hormone receptor 1): listed by NicheNet v1; predicted
23. Crhr2 (Corticotropin-releasing hormone receptor 2): listed by NicheNet v1; predicted
24. Ednra (Endothelin-1 receptor): listed by NicheNet v1; predicted
25. Ednrb (Endothelin receptor type B): listed by NicheNet v1; predicted
26. F2r (Proteinase-activated receptor 1): listed by NicheNet v1; predicted
27. F2rl1 (Proteinase-activated receptor 2): listed by NicheNet v1; predicted
28. F2rl2 (Proteinase-activated receptor 3): listed by NicheNet v1; predicted
29. F2rl3 (Proteinase-activated receptor 4): listed by NicheNet v1; predicted
30. Fpr2 (Formyl peptide receptor 2): listed by NicheNet v1; predicted
31. Fshr (Follicle-stimulating hormone receptor): listed by NicheNet v1; predicted
32. Gcgr (Glucagon receptor): listed by NicheNet v1; predicted
33. Ghrhr (Growth hormone-releasing hormone receptor): listed by NicheNet v1; predicted
34. Ghsr (Growth hormone secretagogue receptor type 1): listed by NicheNet v1; predicted
35. Gipr (Gastric inhibitory polypeptide receptor): listed by NicheNet v1; predicted
36. Glp1r (Glucagon-like peptide 1 receptor): listed by NicheNet v1; predicted
37. Glp2r (Glucagon-like peptide 2 receptor): listed by NicheNet v1; predicted
38. Gnrhr (Gonadotropin-releasing hormone receptor): listed by NicheNet v1; predicted
39. Gpr84 (G protein-coupled receptor 84): listed by LIANA mouse consensus
40. Grpr (Gastrin-releasing peptide receptor): listed by NicheNet v1; predicted
41. Hcrtr1 (Orexin/Hypocretin receptor type 1): listed by NicheNet v1; predicted
42. Hcrtr2 (Orexin receptor type 2): listed by NicheNet v1; predicted
43. Hrh1 (Histamine H1 receptor): listed by NicheNet v1; predicted
44. Hrh2 (Histamine H2 receptor): listed by NicheNet v1; predicted
45. Htr2a (5-hydroxytryptamine receptor 2A): listed by NicheNet v1; predicted
46. Htr2b (5-hydroxytryptamine receptor 2B): listed by NicheNet v1; predicted
47. Htr2c (5-hydroxytryptamine receptor 2C): listed by NicheNet v1; predicted
48. Htr4 (5-hydroxytryptamine receptor 4): listed by NicheNet v1; predicted
49. Htr6 (5-hydroxytryptamine receptor 6): listed by NicheNet v1; predicted
50. Htr7 (5-hydroxytryptamine receptor 7): listed by NicheNet v1; predicted
51. Kiss1r (KiSS-1 receptor): listed by NicheNet v1; predicted
52. Lhcgr (Lutropin-choriogonadotropic hormone receptor): listed by NicheNet v1; predicted
53. Lpar1 (Lysophosphatidic acid receptor 1): listed by NicheNet v1; predicted
54. Lpar2 (Lysophosphatidic acid receptor 2): listed by NicheNet v1; predicted
55. Lpar4 (Lysophosphatidic acid receptor 4): listed by NicheNet v1; predicted
56. Mc1r (Melanocyte-stimulating hormone receptor): listed by NicheNet v1; predicted
57. Mc2r (Adrenocorticotropic hormone receptor): listed by NicheNet v1; predicted
58. Mc3r (Melanocortin receptor 3): listed by NicheNet v1; predicted
59. Mc4r (Melanocortin receptor 4): listed by NicheNet v1; predicted
60. Mc5r (Melanocortin receptor 5): listed by NicheNet v1; predicted
61. Mchr1 (Melanin-concentrating hormone receptor 1): listed by NicheNet v1; predicted
62. Nmbr (Neuromedin-B receptor): listed by NicheNet v1; predicted
63. Nmur1 (Neuromedin-U receptor 1): listed by NicheNet v1; predicted
64. Nmur2 (Neuromedin-U receptor 2): listed by NicheNet v1; predicted
65. Npffr1: listed by NicheNet v1; predicted
66. Npffr2 (Neuropeptide FF receptor 2): listed by NicheNet v1; predicted
67. Ntsr1 (Neurotensin receptor type 1): listed by NicheNet v1; predicted
68. Ntsr2 (Neurotensin receptor type 2): listed by NicheNet v1; predicted
69. Oxtr (Oxytocin receptor): listed by NicheNet v1; predicted
70. Prokr1 (Prokineticin receptor 1): listed by NicheNet v1; predicted
71. Prokr2 (Prokineticin receptor 2): listed by NicheNet v1; predicted
72. Pth2r (Parathyroid hormone 2 receptor): listed by NicheNet v1; predicted
73. Qrfpr (Pyroglutamylated RF-amide peptide receptor): listed by NicheNet v1; predicted
74. Ramp1 (Receptor activity-modifying protein 1): listed by NicheNet v1; predicted
75. Rxfp1 (Relaxin receptor 1): listed by NicheNet v1; predicted
76. Rxfp2 (Relaxin receptor 2): listed by NicheNet v1; predicted
77. Sctr (Secretin receptor): listed by NicheNet v1; predicted
78. Tacr1 (Substance-P receptor): listed by NicheNet v1; predicted
79. Tacr2 (Substance-K receptor): listed by NicheNet v1; predicted
80. Tacr3 (Neuromedin-K receptor): listed by NicheNet v1; predicted
81. Trhr (Thyrotropin-releasing hormone receptor): listed by NicheNet v1; predicted
82. Uts2r (Urotensin-2 receptor): listed by NicheNet v1; predicted
83. Vipr2 (Vasoactive intestinal polypeptide receptor 2): listed by NicheNet v1; predicted
84. Xcr1 (Chemokine XC receptor 1): listed by NicheNet v1; predicted